NAD(+) biosynthesis in Hydrogenovibrio crunogenus (strain DSM 25203 / XCL-2) (Thiomicrospira crunogena)

Class: Cofactor biosynthesis

Sub-pathway: deamido-NAD(+) from nicotinate D-ribonucleotide
Step 1 of 1: Probable nicotinate-nucleotide adenylyltransferase, gene nadD (Tcr_0484), UniProt Q31IE3, EC 2.7.7.18
  nicotinate beta-D-ribonucleotide + ATP + H(+) = deamido-NAD(+) + diphosphate [RHEA:22860]
  Evidence for the pathway: by sequence model
